Organism: Rhizobium rhizogenes (strain K84 / ATCC BAA-868) (Agrobacterium radiobacter)

Member: Anhydro-N-acetylmuramic acid kinase, gene anmK (Arad_8943), UniProt B9JJK5, EC 2.7.1.170
  1,6-anhydro-N-acetyl-beta-muramate + ATP + H2O = N-acetyl-D-muramate 6-phosphate + ADP + H(+) [RHEA:24952]
  Evidence for the pathway: by sequence model
Member: N-acetylmuramic acid 6-phosphate etherase, gene murQ (Arad_8937), UniProt B9JJJ9, EC 4.2.1.126
  N-acetyl-D-muramate 6-phosphate + H2O = N-acetyl-D-glucosamine 6-phosphate + (R)-lactate [RHEA:26410]
  Function: Specifically catalyzes the cleavage of the D-lactyl ether substituent of MurNAc 6-phosphate, producing GlcNAc 6-phosphate and D-lactate. Together with AnmK, is also required for the utilization of anhydro-N-acetylmuramic acid (anhMurNAc) either imported from the medium or derived from its own cell wall murein, and thus plays a role in cell wall recycling.
  Evidence for the pathway: by sequence model

Pathway: 1,6-anhydro-N-acetylmuramate degradation (amino-sugar metabolism) in Rhizobium rhizogenes (strain K84 / ATCC BAA-868) (Agrobacterium radiobacter).
